Caption: Pathways of arsenic metabolism in cells: (a) arsenic methylation in Scopulariopsis brevicaulis [], (b) nonenzymatic As methylation in rat liver [], (c) arsenic metabolic pathway in rat liver [], and (d) metabolic pathway in rat liver [], where SAM: S-adenosylmethionine; SAH: S-adenosylhomocysteine; CH3+: methyl group; GSH: glutathione; (CH3)(OH)2AsO−: monomethylarsonous acid; (CH3)2(OH)AsO−: dimethylarsinic acid; (CH3)3As: trimethyl arsine oxide; As (GS)3: arsenic triglutathione; MMA: monomethylarsonic acid; DMA: dimethylarsinic acid; MAsIII (GS)2: monomethylarsonic diglutathione; DMAsIII (GS): dimethylarsinic glutathione; DMAsIII: trivalent monomethylarsonous acid; DMAsV: pentavalent dimethylarsinic acid; MMAV: pentavalent monomethylarsonic acid [].
Paper: Arsenic Contamination of Groundwater: A Review of Sources, Prevalence, Health Risks, and Strategies for Mitigation. Shiv Shankar, et al. ScientificWorldJournal. 2014;2014:304524. PMC4211162, F1
Pathway figure: Arsenic Contamination of Groundwater: A Review of Sources, Prevalence, Health Risks, and Strategies for Mitigation
